MNXR142654: R group artificial flux

Reaction: 8 FADH2 (MNXM1105762) [side 1] + 8 (9Z)-octadecenoyl-CoA (MNXM1364155) [side 2] + CoA (MNXM727276) [side 1] = 8 FAD (MNXM1364149) [side 1] + 9 R group 4 Coenzyme A (MNXM162708) [side 2]
Not balanced or not checked. Transport between compartments.
Compounds:
- FADH2 (MNXM1105762; chebi:58307), C27H33N9O15P2, charge -2, SMILES CC1=CC2=C(C=C1C)N(C[C@H](O)[C@H](O)[C@H](O)COP(=O)([O-])OP(=O)([O-])OC[C@H]1O[C@@H](N3C=NC4=C3N=CN=C4N)[C@H](O)[C@@H]1O)C1=C(N2)C(=O)NC(=O)N1
- (9Z)-octadecenoyl-CoA (MNXM1364155; chebi:57387), C39H64N7O17P3S, charge -4, SMILES CCCCCCCC/C=C\CCCCCCCC(=O)SCCNC(=O)CCNC(=O)[C@H](O)C(C)(C)COP(=O)([O-])OP(=O)([O-])OC[C@H]1O[C@@H](N2C=NC3=C2N=CN=C3N)[C@H](O)[C@@H]1OP(=O)([O-])[O-]
- CoA (MNXM727276; chebi:57287), C21H32N7O16P3S, charge -4, SMILES CC(C)(COP(=O)([O-])OP(=O)([O-])OC[C@H]1O[C@@H](N2C=NC3=C2N=CN=C3N)[C@H](O)[C@@H]1OP(=O)([O-])[O-])[C@@H](O)C(=O)NCCC(=O)NCCS
- FAD (MNXM1364149; chebi:57692), C27H33N9O15P2, charge 0, SMILES CC1=CC2=C(C=C1C)N(C[C@H](O)[C@H](O)[C@H](O)COP(=O)(O)OP(=O)(O)OC[C@H]1O[C@@H](N3C=NC4=C3N=CN=C4N)[C@H](O)[C@@H]1O)C1=NC(=O)NC(=O)C1=N2
- R group 4 Coenzyme A (MNXM162708; biggM:R4coa_cho)

The same reaction in each source database:
- BiGG ARTFR42_cho (R group artificial flux): Flavin adenine dinucleotide oxidized [mitochondrion] + 1.125 R group 4 Coenzyme A [cytosol] = Octadecenoyl-CoA (n-C18:1CoA) [cytosol] + 0.125 Coenzyme A [mitochondrion] + Flavin adenine dinucleotide reduced [mitochondrion]
